Organism: Pongo pygmaeus (Bornean orangutan)

Member: Lactosylceramide 4-alpha-galactosyltransferase, gene A4GALT, UniProt Q9N289, EC 2.4.1.228
  a beta-D-Gal-(1->4)-beta-D-Glc-(1<->1)-Cer(d18:1(4E)) + UDP-alpha-D-galactose => a globoside Gb3Cer (d18:1(4E)) + UDP + H(+) [RHEA:11924]
  a beta-D-Gal-(1<->1')-ceramide + UDP-alpha-D-galactose => alpha-D-Gal-(1->4)-beta-D-Gal-(1<->1')-Cer + UDP + H(+) [RHEA:60044]
  Location: Golgi apparatus membrane; Single-pass type II membrane protein
  Function: Catalyzes the transfer of galactose from UDP-alpha-D-galactose in an alpha1,4 linkage to lactosylceramide/beta-D-galactosyl-(1->4)-beta-D-glucosyl-(1<->1)-ceramide(d18:1(4E)) to produce globotriaosylceramide/globoside Gb3Cer (d18:1(4E)), also known as CD77 (By similarity). Globoside Gb3Cer/CD77 is a root structure in biosynthesis pathway of neutral glycosphingolipids of the globo-series. Broadly expressed in cell membranes of immune cells and other tissues, Gb3Cer/CD77 antigen may participate in mechanisms that regulate cell-cell interactions and cell differentiation. In germinal center B cells, Gb3Cer/CD77 interacts with CD19 to drive centroblast-to-centrocyte transition, B cell receptor complex assembly and T follicular helper cell differentiation. In epithelium, Gb3Cer/CD77 regulates CDH1/E-cadherin-dependent cell-cell adhesion counteracting epithelial-to-mesenchymal transition (By similarity). Also able to transfer galactose to galactosylceramide/beta-D-Gal-(1<->1')-Cer (By similarity).
  Evidence for the pathway: by similarity

Pathway: Glycolipid biosynthesis in Pongo pygmaeus (Bornean orangutan).
